Pathway: malonyl-CoA biosynthesis
Organism: Francisella tularensis subsp. holarctica (strain LVS)

Class: Lipid metabolism

Sub-pathway: malonyl-CoA from acetyl-CoA
Step 1 of 1: Acetyl-coenzyme A carboxylase carboxyl transferase subunit alpha, gene accA (FTL_0295), UniProt Q2A5B4, EC 2.1.3.15
  N(6)-carboxybiotinyl-L-lysyl-[protein] + acetyl-CoA = N(6)-biotinyl-L-lysyl-[protein] + malonyl-CoA [RHEA:54728]
  Location: Cytoplasm
  Evidence for the pathway: by sequence model
